Relations of Homo sapiens (9Z,12Z,15Z,18Z)-tetracosatetraenoyl-CoA in Recon X, through Pathway Commons
The pairs below are inferred automatically from reactions and complexes. Any citations are for those, not for the pair itself.

(9Z,12Z,15Z,18Z)-tetracosatetraenoyl-CoA is produced from coenzyme A(4-) [PMID 15292367]; tetracosatetraenoic acid n-6 [PMID 15292367]; tetracosatetraenoyl carnitine.
(9Z,12Z,15Z,18Z)-tetracosatetraenoyl-CoA is used to produce ATP(4-) [PMID 15292367]; acetyl-CoA(4-); coenzyme A(4-) [PMID 15292367]; hydrogen peroxide; tetracosatetraenoic acid n-6 [PMID 15292367]; tetracosatetraenoyl carnitine.
(9Z,12Z,15Z,18Z)-tetracosatetraenoyl-CoA reacts with (R)-carnitine; Diphosphate [PMID 15292367]; adenosine 5'-monophosphate [PMID 15292367]; coenzyme A(4-).